Pathway: fatty acid biosynthesis
Organism: Campylobacter jejuni (strain RM1221)

Class: Lipid metabolism

Member: Acyl carrier protein, gene acpP (CJE0493), UniProt Q5HW23
  Location: Cytoplasm
  Function: Carrier of the growing fatty acid chain in fatty acid biosynthesis.
  Evidence for the pathway: by sequence model
Member: Beta-ketoacyl-[acyl-carrier-protein] synthase III, gene fabH (CJE0373), UniProt Q5HWE3, EC 2.3.1.180
  malonyl-[ACP] + acetyl-CoA + H(+) = 3-oxobutanoyl-[ACP] + CO2 + CoA [RHEA:12080]
  Location: Cytoplasm
  Evidence for the pathway: by sequence model
